RHEA:85927: N(6),N(6),N(6)-trimethyl-L-lysyl(56)-[histone H3] + 2-oxoglutarate + O2 = N(6),N(6)-dimethyl-L-lysyl(56)-[histone H3] + formaldehyde + succinate + CO2

Left side:
- N(6),N(6),N(6)-trimethyl-L-lysyl(56)-[histone H3]: GENERIC:20683; reactive part N(6),N(6),N(6)-trimethyl-L-lysine residue (CHEBI:61961, position 56)
- 2-oxoglutarate [2-oxoglutarate(2−)]: CHEBI:16810; formula C5H4O5, charge -2; SMILES O=C([O-])CCC(=O)C(=O)[O-]
- O2 [dioxygen]: CHEBI:15379; formula O2, charge 0; SMILES O=O
Right side:
- N(6),N(6)-dimethyl-L-lysyl(56)-[histone H3]: GENERIC:20684; reactive part N(6),N(6)-dimethyl-L-lysine residue (CHEBI:61976, position 56)
- formaldehyde: CHEBI:16842; formula CH2O, charge 0; SMILES C=O
- succinate [succinate(2−)]: CHEBI:30031; formula C4H4O4, charge -2; SMILES O=C([O-])CCC(=O)[O-]
- CO2 [carbon dioxide]: CHEBI:16526; formula CO2, charge 0; SMILES O=C=O
Reaction SMILES (left to right): *N[C@@H](CCCC[N+](C)(C)C)C(*)=O.O=C([O-])CCC(=O)C(=O)[O-].O=O>>*N[C@@H](CCCC[NH+](C)C)C(*)=O.[H]C([H])=O.O=C([O-])CCC(=O)[O-].O=C=O
Status: approved, chemically balanced.
Gene Ontology function: GO:0140760 histone H3K56me2/H3K56me3 demethylase activity

Enzymes curated in Swiss-Prot (1 proteins, 1 organisms):
- Homo sapiens (Human): KDM4E, Lysine-specific demethylase 4E (B2RXH2; physiological direction left-to-right; experimental; PMID:23451023)

Literature: PMID:23451023
